3,2-trans-enoyl-CoA isomerase (mitochondrial) (EC 5.3.3.8): catalytic mechanism

Delta3-delta2-enoyl CoA isomerase (enoyl-CoA isomerase) is a mitochondrial enzyme, in this case from human, catalyses the conversion of 3-cis-enoyl-CoA or 3-trans-enoyl-CoA into 2-trans-enoyl-CoA. This is involved in an auxiliary pathway of fatty acid degradation, and the product is subsequently metabolised further by other enzymes of the pathway. Enoyl-CoA isomerases use fatty acyl substrates with side-chains ranging from C6 to C16. The reaction used as example uses a C12 compund as substrate
Reference protein: Enoyl-CoA delta isomerase 1, mitochondrial, ECI1 (P42126) of Homo sapiens (Human)
Reaction: cis-dodec-3-enoyl-CoA(4-) (CHEBI:58543) => trans-dodec-2-enoyl-CoA(4-) (CHEBI:57330)

Mechanism proposal 1 (rating 3 of 3): This reaction proceeds via an E1cb mechanism in which Glu136 deprotonates the C2 atom of the substrate, forming the conjugate base. The thioester oxygen atom holds the negative charge, and is stabilised by the presence of an oxyanion hole formed by the amide groups of Leu77 and Gly111. As the carbonyl is reformed, the C4 atom of the product is protonated by Glu136.
Step 1. Glu136A deprotonates the substrate with concomitant tautomerisation to the enolate form, which is stabilised by an oxyanion hole composed of the main chain amides of Leu66A and Gly111A
Step 2. The oxyanion intermediate tautomerises to give product with the help of a proton donated by Glu136
Chemical components: proton transfer, native state of enzyme regenerated, assisted keto-enol tautomerisation
References: The 1.3Å Crystal Structure of Human Mitochondrial Δ3-Δ2-Enoyl-CoA Isomerase Shows a Novel Mode of Binding for the Fatty Acyl Group (PMID:15351645)

Catalytic residues:
- Leu108 (Leu66 in PDB 1sg4 chain A, CATH 3.90.226.10), main-N: electrostatic stabiliser, hydrogen bond donor
- Gly153 (Gly111 in PDB 1sg4 chain A, CATH 3.90.226.10), main-N: electrostatic stabiliser, hydrogen bond donor
- Glu178 (Glu136 in PDB 1sg4 chain A, CATH 3.90.226.10): polar/non-polar interaction, proton acceptor, proton donor
- Asn177 (Asn135 in PDB 1sg4 chain A, CATH 3.90.226.10): electrostatic stabiliser, modifies pKa
